6-aminohexanoate aminotransferase
Rhea reaction RHEA:58200

Enzyme classification: EC 2.6.1.116, 6-aminohexanoate aminotransferase
Equation: 6-aminohexanoate + 2-oxoglutarate = 6-oxohexanoate + L-glutamate
Left side:
- 6-aminohexanoate [6-aminohexanoic acid zwitterion]: CHEBI:57826; formula C6H13NO2, charge 0; SMILES [NH3+]CCCCCC(=O)[O-]
- 2-oxoglutarate [2-oxoglutarate(2−)]: CHEBI:16810; formula C5H4O5, charge -2; SMILES O=C([O-])CCC(=O)C(=O)[O-]
Right side:
- 6-oxohexanoate: CHEBI:18322; formula C6H9O3, charge -1; SMILES O=CCCCCC(=O)[O-]
- L-glutamate [L-glutamate(1−)]: CHEBI:29985; formula C5H8NO4, charge -1; SMILES [NH3+][C@@H](CCC(=O)[O-])C(=O)[O-]
Reaction SMILES (left to right): [NH3+]CCCCCC(=O)[O-].O=C([O-])CCC(=O)C(=O)[O-]>>O=CCCCCC(=O)[O-].[NH3+][C@@H](CCC(=O)[O-])C(=O)[O-]
Status: approved, chemically balanced.
Gene Ontology function: GO:0018719 6-aminohexanoate:2-oxoglutarate transaminase activity
Cross-references: KEGG R05507; MetaCyc R562-RXN

Literature: PMID:29188330
